fatty acid biosynthesis (plant mitochondria) (MetaCyc pathway)

6 reactions in ModelSEED biochemistry, ordered through shared intermediates.

1. H+ + Malonyl-CoA + ACP <=> CoA + Malonyl-acyl-carrierprotein-
  Malonyl-CoA:[acyl-carrier-protein] S-malonyltransferase, rxn05465; EC 2.3.1.39, 2.3.1.85, 2.3.1.86
2. 2 Malonyl-acyl-carrierprotein- <=> 2 CO2 + Acetoacetyl-ACP + ACP
  RXN-12361.c, rxn22820; EC 2.3.1.-
3. ATP + CoA + Malonate <=> PPi + AMP + Malonyl-CoA
  RXN-12359.c, rxn22818; EC 6.2.1.-; dG'0 -4.4 +/- 0.4 kcal/mol (eQuilibrator)
4. ATP + H+ + Malonate + ACP <=> PPi + AMP + Malonyl-acyl-carrierprotein-
  RXN-12360.c, rxn22819; EC 6.2.1.-
5. Malonyl-CoA + ACP <=> CoA
  unnamed reaction, rxn46596; EC 2.3.1.39
6. ATP + Malonate + ACP <=> PPi + AMP
  unnamed reaction, rxn46786

Classes: Fatty Acid Biosynthesis; Fatty Acid and Lipid Biosynthesis